L-tryptophan biosynthesis in Listeria monocytogenes serovar 1/2a (strain ATCC BAA-679 / EGD-e)

Class: Amino-acid biosynthesis

Sub-pathway: L-tryptophan from chorismate
Step 2 of 5: Anthranilate phosphoribosyltransferase, gene trpD (lmo1631), UniProt Q8Y6Q3, EC 2.4.2.18
  N-(5-phospho-beta-D-ribosyl)anthranilate + diphosphate = 5-phospho-alpha-D-ribose 1-diphosphate + anthranilate [RHEA:11768]
  Cofactors: Mg(2+)
  Evidence for the pathway: by sequence model
Step 3 of 5: N-(5'-phosphoribosyl)anthranilate isomerase, gene trpF (lmo1629), UniProt Q8Y6Q5, EC 5.3.1.24
  N-(5-phospho-beta-D-ribosyl)anthranilate = 1-(2-carboxyphenylamino)-1-deoxy-D-ribulose 5-phosphate [RHEA:21540]
  Evidence for the pathway: by sequence model
Step 4 of 5: Indole-3-glycerol phosphate synthase, gene trpC (lmo1630), UniProt Q8Y6Q4, EC 4.1.1.48
  1-(2-carboxyphenylamino)-1-deoxy-D-ribulose 5-phosphate + H(+) = (1S,2R)-1-C-(indol-3-yl)glycerol 3-phosphate + CO2 + H2O [RHEA:23476]
  Evidence for the pathway: by sequence model
Step 5 of 5: Tryptophan synthase alpha chain, gene trpA (lmo1627), UniProt Q8Y6Q7, EC 4.2.1.20
  (1S,2R)-1-C-(indol-3-yl)glycerol 3-phosphate + L-serine = D-glyceraldehyde 3-phosphate + L-tryptophan + H2O [RHEA:10532]
  Function: The alpha subunit is responsible for the aldol cleavage of indoleglycerol phosphate to indole and glyceraldehyde 3-phosphate.
  Evidence for the pathway: by sequence model
Step 5 of 5: Tryptophan synthase beta chain, gene trpB (lmo1628), UniProt Q8Y6Q6, EC 4.2.1.20
  (1S,2R)-1-C-(indol-3-yl)glycerol 3-phosphate + L-serine = D-glyceraldehyde 3-phosphate + L-tryptophan + H2O [RHEA:10532]
  Cofactors: pyridoxal 5'-phosphate
  Evidence for the pathway: by sequence model
